3,3',5,5'-tetraiodothyronamine (cpd23706) in ModelSEED biochemistry

formula C14H12I4NO2, charge 1, mass 733.0; SMILES [NH3+]CCc1cc(I)c(Oc2cc(I)c(O)c(I)c2)c(I)c1; InChIKey NMRKJTPVKAFIII-UHFFFAOYSA-O

Synonyms: T4AM; phenol, 4-(4-(2-aminoethyl)-2,6-diiodophenoxy)-2,6-diiodo-; thyroxamine

MetaCyc CPD-13023

Consumed in:
- 3,3',5,5'-tetraiodothyronamine + Donor-H2 <=> H+ + I- + Acceptor + 3,3',5-triiodothyronamine (rxn22344)
- 3,3',5,5'-tetraiodothyronamine + Donor-H2 <=> H+ + I- + Acceptor + 3,3',5'-triiodothyronamine (rxn22345)